A biochemical reaction

Equation
5-Carboxymethyl-2-hydroxymuconate <=> 5-Carboxy-2-oxohept-3-enedioate

Compounds
- 5-Carboxy-2-oxohept-3-enedioate (C04052, C8H8O7)
- 5-Carboxymethyl-2-hydroxymuconate (C04186, C8H8O7)

Substrate-product pairs
- 5-Carboxy-2-oxohept-3-enedioate / 5-Carboxymethyl-2-hydroxymuconate (RC01141)

Pathways
- Tyrosine metabolism (map00350)
- Metabolic pathways (map01100)
- Microbial metabolism in diverse environments (map01120)
- Degradation of aromatic compounds (map01220)

Modules
- Homoprotocatechuate degradation, homoprotocatechuate => 2-oxohept-3-enedioate (M00533)

This reaction is 5-Carboxymethyl-2-hydroxymuconate delta2,delta4-2-oxo,delta3-isomerase.
KEGG reaction R04379

Enzymes
- 5-carboxymethyl-2-hydroxymuconate Delta-isomerase (EC 5.3.3.10)

Orthologs
- 5-carboxymethyl-2-hydroxymuconate isomerase (hpaF, hpcD, K01826)

Cross-references
- RHEA: 18816
